Cdyl2 (MGI:MGI:1923046)
GO-CAM causal activity model. Organism: Mus musculus.

Annotated activities:
- Cdyl2 has histone H3K27me3 reader activity [direct assay: PMID 18450745]
- Cdyl2 has histone H3K9me2/3 reader activity [direct assay: PMID 18450745]
Other statements:
- Cdyl2 (located in nucleus) [direct assay: PMID 18450745]